A KEGG ortholog group

[Pathways]
  ABC transporters (map02010)
  Two-component system (map02020)
  Quorum sensing (map02024)

[Functional classification]
  KEGG Orthology (KO) > Brite Hierarchies > Protein families: signaling and cellular processes > Transporters
  Transporters > ABC transporters, prokaryotic type > ABC-2 type and other transporters > Lantibiotic transporter

The ortholog described above: lantibiotic transport system permease protein
KEGG ortholog K20492
Symbol: nisG, spaG, cprC

[Cross-references]
  COG: COG4200
  TC: 3.A.1.124.1 3.A.1.124.2 3.A.1.124.6

[References]
  Siegers K and Entian KD. Genes involved in immunity to the lantibiotic nisin produced by Lactococcus lactis 6F3. Appl Environ Microbiol 61:1082-9 (1995) PMID:7793910
  Klein C and Entian KD. Genes involved in self-protection against the lantibiotic subtilin produced by Bacillus subtilis ATCC 6633. Appl Environ Microbiol 60:2793-801 (1994) PMID:8085823
